Caption: Schematic of layered dynamic regulation in the glucaric acid pathway. The initial branch point at glucose-6-phosphate (G6P) is controlled using a quorum sensing system, where pfkA placed under control of the PesaS promoter is responsive to the AHL (produced by EsaI) concentration, corresponding to the cell density. Pfk-1 activity is knocked down at sufficiently high cell densities. Different levels of esaI expression, achieved by varying the strength of constitutive promoter Pcon, alters the timing of pfkA knockdown. Miox is controlled via a hybrid promoter () regulated by the MI-specific sensor IpsA.
Paper: Layered dynamic regulation for improving metabolic pathway productivity in Escherichia coli. Stephanie J. Doong, et al. Proc Natl Acad Sci U S A. 2018 Mar 20;115(12):2964-2969. PMC5866568, F4
Pathway figure: Schematic of layered dynamic regulation in the glucaric acid pathway
